Curated chemical-gene interactions, Comparative Toxicogenomics Database
Organism: Cavia porcellus

The compound binds to protein:
- DRD2 (PMID 6147851)

Compound: Triflupromazine (MeSH D014273)
